Inner membrane transporter yjeM (yjeM, b4156, UniProt P39282)

Organism: Escherichia coli K-12 MG1655
Location: Cell inner membrane; Multi-pass membrane protein
General function: Involved in amino acid transmembrane transporter activity

Gene Ontology
Component: cell part; membrane
Function: active transmembrane transporter activity; amine transmembrane transporter activity; amino acid transmembrane transporter activity; transmembrane transporter activity; transporter activity
Process: amine transport; amino acid transport; establishment of localization; transmembrane transport; transport

References
PMID 9278503, PMID 7610040, PMID 15919996, PMID 16738553